Equation: an arylamine + acetyl-CoA = an N-acetylarylamine + CoA
Left side:
- an arylamine [primary arylamine]: CHEBI:50471; formula H2NR, charge 0; SMILES *N
- acetyl-CoA [acetyl-CoA(4−)]: CHEBI:57288; formula C23H34N7O17P3S, charge -4; SMILES CC(=O)SCCNC(=O)CCNC(=O)[C@H](O)C(C)(C)COP(=O)([O-])OP(=O)([O-])OC[C@H]1O[C@@H](n2cnc3c(N)ncnc32)[C@H](O)[C@@H]1OP(=O)([O-])[O-]
Right side:
- an N-acetylarylamine [N-acetylarylamine]: CHEBI:13790; formula C2H4NOR, charge 0; SMILES *NC(C)=O
- CoA [coenzyme A(4−)]: CHEBI:57287; formula C21H32N7O16P3S, charge -4; SMILES CC(C)(COP(=O)([O-])OP(=O)([O-])OC[C@H]1O[C@@H](n2cnc3c(N)ncnc32)[C@H](O)[C@@H]1OP(=O)([O-])[O-])[C@@H](O)C(=O)NCCC(=O)NCCS
Reaction SMILES (left to right): *N([H])[H].CC(=O)SCCNC(=O)CCNC(=O)[C@H](O)C(C)(C)COP(=O)([O-])OP(=O)([O-])OC[C@H]1O[C@@H](N2C=NC3=C2N=CN=C3N)[C@H](O)[C@@H]1OP(=O)([O-])[O-]>>*NC(C)=O.CC(C)(COP(=O)([O-])OP(=O)([O-])OC[C@H]1O[C@@H](N2C=NC3=C2N=CN=C3N)[C@H](O)[C@@H]1OP(=O)([O-])[O-])[C@@H](O)C(=O)NCCC(=O)NCCS
Status: approved, chemically balanced.
General form of 3 reaction(s):
- 3-amino-4-hydroxybenzaldehyde + acetyl-CoA = 3-acetylamino-4-hydroxybenzaldehyde + CoA + H(+) (RHEA:14241)
- a 2-arylethylamine + acetyl-CoA = an N-acetyl-2-arylethylamine + CoA + H(+) (RHEA:20497)
- 3-amino-4-hydroxybenzoate + acetyl-CoA = 3-acetylamino-4-hydroxybenzoate + CoA (RHEA:56316)

Enzymes curated in Swiss-Prot (26 proteins, 16 organisms):
- Escherichia coli (strain K12): nhoA (P77567; experimental; PMID:10806332, PMID:23452042)
- Felis catus (Cat) (Felis silvestris catus): NAT1 (O62696; physiological direction left-to-right; experimental; PMID:10022754)
- Homo sapiens (Human): NAT2 (P11245; experimental; PMID:12222688, PMID:7915226); NAT1 (P18440; physiological direction left-to-right; experimental; PMID:9168895, PMID:1968463, PMID:2340091)
- Mesocricetus auratus (Golden hamster): NAT1 (P50292; physiological direction left-to-right; experimental; PMID:2009137, PMID:7756838, PMID:8081415); NAT2 (P50293; by similarity)
- Mus musculus (Mouse): Nat1 (P50294; physiological direction left-to-right; experimental; PMID:1513324, PMID:7545952); Nat2 (P50295; experimental; PMID:7545952); Nat3 (P50296)
- Mycobacterium tuberculosis (strain ATCC 25618 / H37Rv): nat (P9WJI5; experimental; PMID:18795795, PMID:19014350)
- Mycolicibacterium smegmatis (Mycobacterium smegmatis): nat (O86309; experimental; PMID:12054803, PMID:9973365)
- Oryctolagus cuniculus (Rabbit): NAT2 (P11246; by similarity); NAT1 (P18605; physiological direction left-to-right; experimental; PMID:2071601)
- Rattus norvegicus (Rat): Nat1 (P50297; physiological direction left-to-right; experimental; PMID:7882993, PMID:8761433); Nat2 (P50298; physiological direction left-to-right; experimental; PMID:7882993, PMID:8761433)
- Salmonella typhimurium (strain LT2 / SGSC1412 / ATCC 700720): nhoA (Q00267; experimental; PMID:1569093, PMID:7889864)
- Bos taurus (Bovine): NAT1 (Q1JPA6; physiological direction left-to-right; by similarity)
- Dictyostelium discoideum (Social amoeba): DDB_G0288509 (Q54IU7); DDB_G0288507 (Q54IU8); DDB_G0288503 (Q54IU9)
- Gallus gallus (Chicken): (P12275); (P13913); (P13914; by similarity)
- Macaca mulatta (Rhesus macaque): NAT2 (Q7YRG5; by similarity)
- Mycobacterium bovis (strain ATCC BAA-935 / AF2122/97): nat (P0A5L9; by similarity)
- Mycobacterium tuberculosis (strain CDC 1551 / Oshkosh): nat (P9WJI4; by similarity)

Literature: PMID:12054803, PMID:9973365, PMID:19014350, PMID:18795795

Enzyme classification: EC 2.3.1.5, arylamine N-acetyltransferase
Gene Ontology function: GO:0004060 arylamine N-acetyltransferase activity
Cross-references: EcoCyc ARYLAMINE-N-ACETYLTRANSFERASE-RXN; MetaCyc ARYLAMINE-N-ACETYLTRANSFERASE-RXN
Rhea entry RHEA:16613.
